Recon3D: Linoleate metabolism
Organism: Homo sapiens
9 reactions and 31 genes.

- 4-hydroxy-2-nonenal <=> 3,4-epoxynonanal in the cytosol. RE3413, no gene assigned.
- 1-hydroperoxy-8-carboxyoctyl 3,4-epoxynon-(2E)-enyl ether <=> Azelaic acid; nonanedioic acid + 3,4-epoxynonanal + 3 H+ in the cytosol. RE3417C, no gene assigned.
- 1-hydroperoxy-8-carboxyoctyl 3,4-epoxynon-(2E)-enyl ether <=> Azelaic acid; nonanedioic acid + 4-oxo-2-nonenal + 5 H+ in the cytosol. RE3420C, no gene assigned.
- 4-hydroperoxy-2-nonenal <=> 4-oxo-2-nonenal + H2O in the cytosol. RE2346, no gene assigned.
- H+ + Linoleic acid (all cis C18:2) n-6 + NADPH + O2 => 12(13)-EpOME + H2O + NADP+ in the cytosol. Unspecific Monooxygenase, encoded by CYP3A43 or CYP2D6 or CYP3A5 or CYP2C18 or CYP2E1 or CYP2J2 or CYP19A1 or CYP1B1 or CYP2C9 or CYP2C8 or CYP1A1 or CYP1A2 or CYP4B1 or CYP2U1 or CYP3A4 or CYP3A7 or CYP2C19 or CYP2S1 or CYP4F11 or CYP4Z1 or CYP4F12 or CYP4X1 or CYP4F8 or CYP2B6 or CYP2F1 or CYP2A13 or CYP2A7 or CYP2A6.
- 12(13)-EpOME + H2O <=> 12,13-hydroxyoctadec-9(Z)-enoate in the cytosol. Microsomal Epoxide Hydrolase, encoded by EPHX2.
- 9(10)-EpOME + H2O <=> 9,10-hydroxyoctadec-12(Z)-enoate in the cytosol. Microsomal Epoxide Hydrolase (EC 3.3.2.-), encoded by EPHX2.
- Linoleic acid (all cis C18:2) n-6 + O2 => 13(S)-HPODE(1-) + H+ in the cytosol. Linoleate 13S-Lipoxygenase, encoded by ALOX15 or ALOX15B.
- 13(S)-HPODE(1-) + H2O + H+ <=> Nonanoate + 4-hydroperoxy-2-nonenal in the cytosol. RE3411C, no gene assigned.